Pathway: (R)-mevalonate biosynthesis
Organism: Capsicum annuum (Capsicum pepper)

Class: Metabolic intermediate biosynthesis

Sub-pathway: (R)-mevalonate from acetyl-CoA
Step 3 of 3: 3-hydroxy-3-methylglutaryl-coenzyme A reductase 2, gene HMGR2, UniProt Q9XEL8, EC 1.1.1.34
  (R)-mevalonate + 2 NADP(+) + CoA = (3S)-3-hydroxy-3-methylglutaryl-CoA + 2 NADPH + 2 H(+) [RHEA:15989]
  Location: Endoplasmic reticulum membrane; Multi-pass membrane protein
  Function: Catalyzes the synthesis of mevalonate. The specific precursor of all isoprenoid compounds present in plants.
